Sterol Metabolism in Saccharomyces cerevisiae S288C
Subsystem of OptFlux repository model iTO977, a genome-scale metabolic model of Saccharomyces cerevisiae S288C. It holds 3 reactions and 5 genes.

1. farnesyltranstransferase (r581)
   FMN_C17H21N4O9P + NADP(+)_C21H28N7O17P3 => Reduced FMN_C17H23N4O9P + NADPH_C21H30N7O17P3  (cytoplasm)
   Genes: BTS1

2. UDP-glucose:ergosterol glucosyltransferase (r459)
   UDP_C9H14N2O12P2 + ergosterol 3-beta-D-glucoside => UDPglucose_C15H24N2O17P2 + ergosterol_C28H44O  (cytoplasm)
   Genes: ATG26

3. C-22 sterol desaturase (NAD) (r275)
   NAD(+)_C21H27N7O14P2 + ergosta-5,7,24(28)-trienol <=> NADH_C21H29N7O14P2 + Ergosta-5,7,22,24,(28)-tetraen-3beta-ol_C28H42O + O2_O2  (cytoplasm)
   Genes: (MCR1 and ERG5) and CYB5